Pregnane acids

SwissLipids class SLM:000501310.
Parent class: Pregnane derivatives
ChEBI: CHEBI:131841
Lipid structures in the class: 4